A compound

Properties:
- Formula: C14H10O
- Exact mass: 194.0732
- Mol weight: 194.23

Reactions:
- Phenanthrene-9,10-oxide <=> this compound (R07707)
- trans-9(S),10(S)-Dihydrodiolphenanthrene <=> this compound + H2O (R07708)

Pathways:
- Polycyclic aromatic hydrocarbon degradation (map00624)
- Microbial metabolism in diverse environments (map01120)

The compound described above: 9-Hydroxyphenanthrene
KEGG compound C11430
Also called: 9-Phenanthrol

Cross-references:
- CAS: 484-17-3
- PubChem: 13602
- ChEBI: 28820
- J-GLOBAL: J69.853I
